Sodium Hydrosulphide Alleviates Remote Lung Injury Following Limb Traumatic Injury in Rats
Sodium Hydrosulphide Alleviates Remote Lung Injury Following Limb Traumatic Injury in Rats. Jiaolin Ning, et al. PLoS One. 2013;8(3):e59100. PMC3602436, F10

Blast limb trauma induces systemic inflammatory response, oxidative stress and suppression of CSE/H2S pathway. All those induce to the disruption of endothelium and the increase of permeability of gas blood barrier, and ultimately lead to lung oedema formation and remote lung injury following blast limb trauma. Exogenous NaHS treatment attenuates lung injury following blast limb trauma via preventing the decrease of plasma H2S, suppressing the production of cytokines and adhesion molecular, such as TNF-α, IL-6, IL-10, ICAM1, CXCL-2 and CD11b and ameliorating oxidative stress though Nrf2, K+ATP and Cl− channel and inhibition of iNOS/NO pathway and L-type Ca2+ channels , , .
